Caption: (A) Selective disruption of the alternative p38 pathway by Y323F substitution in P38α and P38β (P38αβY323F) impairs proinflammatory TH1 and TH17 cell IFN-γ and IL-17 production (, ). (B) Uncoupling of the classical p38 pathway by SOS1/2 deletion reduces iTreg cell differentiation, which counteracts the proinflammatory T cell functions of p38 activation. (C) The functional dichotomy between pro- and anti-inflammatory T cell responses is determined by the cooperation of two distinct p38 activation pathways.
Paper: Alternative ZAP70-p38 signals prime a classical p38 pathway through LAT and SOS to support regulatory T cell differentiation. Jesse E. Jun, et al. Sci Signal. ;12(591):eaao0736. PMC7340343, F7
Pathway figure: Balance between distinct p38 pathways tunes pro- and anti-inflammatory T cell responses
